MNXR196243: 12-deoxynogalonic acid:oxygen 12-oxidoreductase

Reaction: Nogalonic acid + H2O = 12-Deoxynogalonic acid + O2
Mass and charge balanced.
Compounds:
- Nogalonic acid (MNXM1372528; seedM:cpd09168), C20H12O8, charge -2, SMILES CC(=O)C=C([O-])C1=C(CC(=O)[O-])C=C2C(=O)C3=CC=CC(O)=C3C(=O)C2=C1O
- H2O (WATER; mnx:WATER), H2O, charge 0, SMILES [H]O[H]
- 12-Deoxynogalonic acid (MNXM1372579; seedM:cpd19892), C20H14O7, charge -2, SMILES CC(=O)C=C([O-])C1=C(CC(=O)[O-])C=C2CC3=CC=CC(O)=C3C(=O)C2=C1O
- O2 (MNXM735438; chebi:15379), O2, charge 0, SMILES O=O
EC numbers: 1.13.12.22 (deoxynogalonate monooxygenase)

The same reaction in each source database:
- ModelSEED rxn16168 (12-deoxynogalonic acid:oxygen 12-oxidoreductase; R09327): O2 + 12-Deoxynogalonic acid = H2O + Nogalonic acid
